Causal activity model. Organism: Danio rerio.

1. activity of fbln5 [mutant phenotype: PMID 33107705]
   is causally upstream of or within myelination of posterior lateral line nerve axons [mutant phenotype: PMID 33107705]

2. activity of fbln5 [mutant phenotype: PMID 33107705]
   is causally upstream of or within myelination in peripheral nervous system [mutant phenotype: PMID 33107705]

Gene products: fbln5

Model: Myelination in peripheral nervous system enabled by fbln5 Drer